A mathematical model


Rules and equations
- d(pRaf)/dt = K_fRaf * delay(5, 25) * Raf - K_bRaf * pRaf
- d(MAPKK)/dt = (-K_fMAPKK) * pRaf * MAPKK / (MAPKK + K_1mkk) + K_bMAPKK * pMAPKK / (pMAPKK + K_2mkk)
- d(ppMAPKK)/dt = K_fMAPKK * pRaf * pMAPKK / (pMAPKK + K_1mkk) - K_bMAPKK * ppMAPKK / (ppMAPKK + K_2mkk)
- d(MAPK)/dt = (-K_fMAPK) * ppMAPKK * MAPK / (MAPK + K_1mk) + K_bMAPK * pMAPK / (pMAPK + K_2mk)
- d(ppMAPK)/dt = K_fMAPK * ppMAPKK * pMAPK / (pMAPK + K_1mk) - K_bMAPK * ppMAPK / (ppMAPK + K_2mk)
- d(cAMP)/dt = lamda * 5 / (5 + K_5HT) - K_bcamp * cAMP
- d(PKAR)/dt = K_fpka * PKARC * cAMP^2 - K_bpka * PKAR * PKAC
- d(PKARC)/dt = (-K_fpka) * PKARC * cAMP^2 + K_bpka * PKAR * PKAC
- d(PKAC)/dt = K_fpka * PKARC * cAMP^2 - K_bpka * PKAR * PKAC
- d(pCREB1)/dt = K_phosC1 * PKACA * CREB1 - K_dephC1 * pCREB1
- d(pCREB2)/dt = K_phosC2 * ppMAPK * CREB2 - K_dephC2 * pCREB2
- d(CEBP)/dt = V_xCBP * f5^2 / K_xCBP / (1 + f5^2 / K_xCBP + f6^2 / K_yCBP) - K_dxCBP * CEBP - (K_phosC3 * ppMAPK * CEBP - K_dephC3 * pCEBP)
- d(pCEBP)/dt = K_phosC3 * ppMAPK * CEBP - K_dephC3 * pCEBP - K_dZ2 * pCEBP
- d(variable not named in the file)/dt = 50 * (on0 * heav(t - t2) * heav(t2 + 5 - t) + on1 * heav(t - t2 - inter1) * heav(inter1 + 5 + t2 - t) + on2 * heav(t - t2 - inter1 - inter2) * heav(inter1 + inter2 + 5 + t2 - t) + on3 * heav(t - t2 - inter1 - inter2 - inter3) * heav(inter1 + inter2 + inter3 + 5 + t2 - t) + on4 * heav(t - t2 - inter1 - inter2 - inter3 - inter4) * heav(inter1 + inter2 + inter3 + inter4 + 5 + t2 - t)) * turnon - 5
- Raf = Raf_total - pRaf
- pMAPKK = MAPKK_tt - MAPKK - ppMAPKK
- pMAPK = MAPK_tt - ppMAPK - MAPK
- PKACA = PKAC / 3.8
- inducer = PKACA * ppMAPK
- CREB1 = 0.05 - pCREB1
- CREB2 = 0.05 - pCREB2
- f5 = pCREB1
- f6 = CREB2
- CBP = 1
- Kcbp = 20
- v_xCBP = 20 * CBP / (Kcbp + CBP)
- inter1 = 5 * (1 + a1)
- inter2 = 5 * (1 + a2)
- inter3 = 5 * (1 + a3)
- inter4 = 5 * (1 + a4)
- (variable not named in the file) = t - t2
- (variable not named in the file) = 5
- (variable not named in the file) = a1
- (variable not named in the file) = a2
- (variable not named in the file) = a3
- (variable not named in the file) = a4
- (variable not named in the file) = inducer
- (variable not named in the file) = PKACA
- (variable not named in the file) = ppMAPK
- (variable not named in the file) = CEBP + pCEBP
- (variable not named in the file) = pCEBP
- a4 = step - 10 * flr(step / 10)
- a3 = flr((step - 100 * flr(step / 100)) / 10)
- a2 = flr((step - 1000 * flr(step / 1000)) / 100)
- a1 = flr(step / 1000)
- t = time

Functions
- max(x, y) = {x if x > y; otherwise y}
- min(x, y) = {x if x < y; otherwise y}
- heav(x) = {0 if x < 0; 0.5 if x = 0; 1 if x > 0}
- mod(x, y) = {x - y * ceiling(x / y) if x < 0 xor y < 0; otherwise x - y * floor(x / y)}

Parameters
K_fRaf = 0.004; K_bRaf = 0.1; Raf_total = 0.5; K_fMAPKK = 0.41; K_bMAPKK = 0.04; K_1mkk = 0.2; K_2mkk = 0.19; MAPKK_tt = 0.5; K_fMAPK = 0.41; K_bMAPK = 0.12; K_1mk = 0.19; K_2mk = 0.21
MAPK_tt = 0.5; lamda = 3.64; K_bcamp = 1; K_5HT = 85; K_fpka = 20; K_bpka = 12; pRaf = 0; MAPKK = 0.5; ppMAPKK = 0; MAPK = 0.5; PPMAPK = 0; PKAC = 0
cAMP = 0; PKAR = 0; PKARC = 4; K_phosC1 = 0.15; K_dephC1 = 0.05; K_phosC2 = 3.5; K_dephC2 = 0.5; K_xCBP = 9e-05; K_yCBP = 1e-05; K_dxCBP = 0.075; K_dZ2 = 0.0015; K_phosC3 = 0.25
K_dephC3 = 0.5; pCREB1 = 0; pCREB2 = 0; CEBP = 0; on0 = 1; on1 = 1; on2 = 1; on3 = 1; on4 = 1; turnon = 1; t1 = 2995; t2 = 2910
step = 1131; ppMAPK = 0; pCEBP = 0

This is LiuEtAl2013.ode (SBML model, repository matthiaskoenig/sbmlutils).



XPP model
This model was converted from XPP ode format to SBML using sbmlutils-0.1.5a6.
# XPP has its own rule of naming parameters, so the parameter names in this code might be different from those in the paper.
# Equations of PKA and ERK dynamics are same as the ones in Nature Neuroscience paper
pRaf'=(K_fRaf*(delay(5HT, 25)))*Raf-K_bRaf*pRaf Raf=Raf_total-pRaf
MAPKK'=-K_fMAPKK*pRaf*(MAPKK/(MAPKK+K_1mkk))+K_bMAPKK*(pMAPKK/(pMAPKK+K_2mkk))
ppMAPKK'=K_fMAPKK*pRaf*(pMAPKK/(pMAPKK+K_1mkk))-K_bMAPKK*(ppMAPKK/(ppMAPKK+K_2mkk))
pMAPKK=MAPKK_tt-MAPKK-ppMAPKK
MAPK'=-K_fMAPK*ppMAPKK*(MAPK/(MAPK+K_1mk))+K_bMAPK*(pMAPK/(pMAPK+K_2mk)) ppMAPK'=K_fMAPK*ppMAPKK*(pMAPK/(pMAPK+K_1mk))-K_bMAPK*(ppMAPK/(ppMAPK+K_2mk)) pMAPK=MAPK_tt-ppMAPK-MAPK
cAMP'=lamda*(5HT/(5HT+K_5HT))-K_bcamp*cAMP
PKAR'=K_fpka*PKARC*cAMP^2-K_bpka*PKAR*PKAC
PKARC'=-K_fpka*PKARC*cAMP^2+K_bpka*PKAR*PKAC
PKAC'=K_fpka*PKARC*cAMP^2-K_bpka*PKAR*PKAC
p K_fRaf=0.004 p K_bRaf=0.1 p Raf_total=0.5
p K_fMAPKK=0.41 p K_bMAPKK=0.04 p K_1mkk=0.20 p K_2mkk=0.19 p MAPKK_tt=0.5
p K_fMAPK=0.41 p K_bMAPK=0.12 p K_1mk=0.19 p K_2mk=0.21 p MAPK_tt=0.5
p lamda=3.64 p K_bcamp=1 p K_5HT=85
p K_fpka=20 p K_bpka=12
# PKACA is the activity of PKA, calculated in the way as described in Muller and Carew 1998. # 3.8 is the maximal PKAC.
PKACA=PKAC/3.8 inducer=PKACA*ppMAPK
init pRaf=0 init MAPKK=0.5 init ppMAPKK=0 init MAPK=0.5 init PPMAPK=0
init PKAC=0 init cAMP=0 init PKAR=0 init PKARC=4
# the following are the equations of CREB1, CREB2, and CEBP
#phosphorylated CREB1 protein pCREB1'=K_phosC1*PKACA*CREB1-K_dephC1*pCREB1
#phosphorylated CREB2 protein pCREB2'=K_phosC2*ppMAPK*CREB2-K_dephC2*pCREB2
CREB1=0.05-pCREB1 CREB2=0.05-pCREB2
p K_phosC1=0.15 p K_dephC1=0.05
p K_phosC2=3.5 p K_dephC2=0.5
#synthesis OF CEBP protein CEBP'=((V_xCBP*((f5^2/K_xCBP)/(1+f5^2/K_xCBP+f6^2/K_yCBP)))-K_dxCBP*CEBP)-(K_phosC3*ppMAPK*CEBP-K_dephC3*pCEBP)
#phosphorylated CEBP protein pCEBP'=(K_phosC3*ppMAPK*CEBP-K_dephC3*pCEBP-K_dZ2*pCEBP)
f5=pCREB1 f6=CREB2
# CBP would be reduced to 0.65 when CBP knockdown was simulated. CBP=1
# we do not know the binding affinity of CBP, so we actually tried different Kcbp, ranging from 1 to 20. # We found that varying Kcbp did not change the rank of the Rescue Protocol in 10000 protocols, which always ended up as the one with highest peak pCEBP. # Varying Kcbp, we got different numbers of potential rescue protocols. The maximum number of potential rescue protocols we got was 421.
Kcbp=20
v_xCBP=20*(CBP/(Kcbp+CBP))
# parameters K5 and K6 in J Neurosci. paper are the square root of K_xCBP and K_yCBP. p K_xCBP=0.00009 p K_yCBP=0.00001
p K_dxCBP=0.075 p K_dZ2=0.0015
p K_phosC3=0.25 p K_dephC3=0.5
#init pCREB1, pCREB2, CEBP init pCREB1=0 init pCREB2=0 init CEBP=0
# 5 pulses of 5-HT 5HT'=50*(on0*heav(t-t2)*heav(t2+5-t)+on1*heav(t-t2-inter1)*heav(inter1+5+t2-t)+on2*heav(t-t2-inter1-inter2)*heav(inter1+inter2+5+t2-t)+on3*heav(t-t2-inter1-inter2-inter3)*heav(inter1+inter2+inter3+5+t2-t)+on4*heav(t-t2-inter1-inter2-inter3-inter4)*heav(inter1+inter2+inter3+inter4+5+t2-t))*turnon-5HT
# calculation of ISIs inter1=5*(1+a1)
inter2=5*(1+a2)
inter3=5*(1+a3)
inter4=5*(1+a4)
# on0 - on4 control how many pulses of 5-HT we will use p on0=1 p on1=1 p on2=1 p on3=1 p on4=1
p turnon=1 p t1=2995 p t2=2910
aux 1=(t-t2) aux 4=5HT aux 7=a1 aux 8=a2 aux 9=a3 aux 10=a4 aux 13=inducer aux 14=PKACA aux 15=ppMAPK auX 17=CEBP+pCEBP aux 18=pCEBP
p step=1131
# This is how we code 10,000 protocols a4=(step-10*flr(step/10)) a3=flr((step-100*flr(step/100))/10) a2=flr((step-1000*flr(step/1000))/100) a1=flr(step/1000)
@ total=4000, xlo=0, xhi=5000, ylo=0, yhi=10, bounds=10e30, MAXSTOR=1300000,xp=vs, yp=mk,nout=250, dt=0.01, @ delay=6000 #@ output=test.txt
# This is how we run 10,000 simulations. @ RANGE=1, RANGEOVER=step, RANGESTEP=10000, RANGELOW=0, RANGEHIGH=10000, RANGERESET=yes, RANGEOLDIC=yes, output=test
This file has been produced by sbmlutils.
Copyright © 2017 Matthias Koenig
Redistribution and use of any part of this model, with or without modification, are permitted provided that the following conditions are met:
Redistributions of this SBML file must retain the above copyright notice, this list of conditions and the following disclaimer.
Redistributions in a different form must reproduce the above copyright notice, this list of conditions and the following disclaimer in the documentation and/or other materials provided with the distribution.